8-oxo-dAMP (cpd34577) in ModelSEED biochemistry

formula C10H12N5O7P, charge -2, mass 346.193; SMILES Nc1ncnc2c1[nH]c(=O)n2[C@H]1C[C@H](O)[C@@H](COP(=O)([O-])[O-])O1; InChIKey QFGWDFAYOAGQDH-KVQBGUIXSA-L

Synonyms: 2'-deoxy-8-oxo-5'-O-phosphonato-8-hydroadenosine; 2'-deoxy-8-oxoadenosine-5'-phosphate(2-); 8-oxo-2'-deoxyadenosine-5'-phosphate(2-)

MetaCyc CPD-15018; ChEBI 71361

Formed in:
- H2O + 8-oxo-dADP => Phosphate + H+ + 8-oxo-dAMP (rxn50359)
- H2O + 8-oxo-dATP => PPi + H+ + 8-oxo-dAMP (rxn55855)
Consumed in:
- Phosphate + H+ + 8-oxo-dAMP => H2O + 8-OH-dADP (rxn46608)